The Listeria Phage A118 Holin (Hol118) Family (TC 1.E.21)
=========================================================

Transporter Classification Database family. Class 1: Channels/Pores; subclass 1.E: Holins. Superfamily: Holin V Superfamily.

Listeria monocytogenes bacteriophage A118 encodes a native holin, hol118, of 93 aas exhibiting 3 putative TMS. When cloned into lambda (λΔSthf) devoid of the S holin, it caused very late cell lysis, beginning 80 min. after induction (Vukov et al., 2003). Hol118 appeared in the cytoplasmic membrane shortly after infection. A second translational start codon (AUG-3) at nucleotide position 40 in the gene gives rise to a second gene product of 83 aas lacking TMS1 (Hol118(83)). It is produced with the full length protein, appears in the membrane, cannot support lambda lysis, and inhibits lysis by Hol118. This dominant inhibitor presumably determines the time of lysis (Vukov et al., 2003). A homologue is found in L. innocua.

The reaction probably catalyzed is:

small molecules + autolysin (in) → small molecules + autolysin (out)